Cholesterol homeostasis enabled by npc1 Drer
Organism: Danio rerio
Type: Gene Ontology causal activity model
Gene products: npc1

Activities:
1. activity of npc1 [mutant phenotype: PMID 37008782]
   is causally upstream of or within cholesterol homeostasis [mutant phenotype: PMID 37008782]
2. activity of npc1 [mutant phenotype: PMID 37008782]
   is causally upstream of or within intracellular sphingolipid homeostasis [mutant phenotype: PMID 37008782]
Other statements:
- cholesterol homeostasis
- intracellular sphingolipid homeostasis
- molecular_function
- npc1